ARF19 regulon
Arabidopsis thaliana, ATRM (Arabidopsis Transcriptional Regulatory Map)

Regulator gene: AT1G19220, auxin response factor 19

Activated targets (3):
- SHY2 (AT1G04240), AUX/IAA transcriptional regulator family protein: PMID 12114578, 15889151
- LBD16 (AT2G42430), lateral organ boundaries-domain 16: PMID 17259263
- LBD29 (AT3G58190), lateral organ boundaries-domain 29: PMID 17259263

Repressed targets (2):
- IAA14 (AT4G14550), indole-3-acetic acid inducible 14: PMID 16236149
- SHR (AT4G37650), GRAS family transcription factor: PMID 16236149
